Organism: Geotalea uraniireducens (strain Rf4) (Geobacter uraniireducens)

Member: Thiazole synthase, gene thiG (Gura_3659), UniProt A5G7P4, EC 2.8.1.10
  [ThiS sulfur-carrier protein]-C-terminal-Gly-aminoethanethioate + 2-iminoacetate + 1-deoxy-D-xylulose 5-phosphate = [ThiS sulfur-carrier protein]-C-terminal Gly-Gly + 2-[(2R,5Z)-2-carboxy-4-methylthiazol-5(2H)-ylidene]ethyl phosphate + 2 H2O + H(+) [RHEA:26297]
  Location: Cytoplasm
  Function: Catalyzes the rearrangement of 1-deoxy-D-xylulose 5-phosphate (DXP) to produce the thiazole phosphate moiety of thiamine. Sulfur is provided by the thiocarboxylate moiety of the carrier protein ThiS. In vitro, sulfur can be provided by H(2)S.
  Evidence for the pathway: by sequence model

Pathway: thiamine diphosphate biosynthesis (cofactor biosynthesis) in Geotalea uraniireducens (strain Rf4) (Geobacter uraniireducens).
